Reaction: iduronate [side 1] = iduronate [side 2]
Mass and charge balanced. Transport between compartments.

The same reaction in each source database:
- ModelSEED: iduronate [outside] = iduronate [inside]

Names: TRANS-RXNAVI-26433.ce.brachyexp.IDURONATE_IDURONATE

Source identifiers: ModelSEED rxn29472
MetaNetX MNXR178801
